A KEGG ortholog group

Reactions catalysed
  L-Alanine + 2-Oxoglutarate <=> Pyruvate + L-Glutamate (R00258)
  L-Valine + Pyruvate <=> 3-Methyl-2-oxobutanoic acid + L-Alanine (R01215)

Pathways
  Arginine biosynthesis (map00220)
  Alanine, aspartate and glutamate metabolism (map00250)
  Valine, leucine and isoleucine biosynthesis (map00290)
  Metabolic pathways (map01100)
  Biosynthesis of secondary metabolites (map01110)
  2-Oxocarboxylic acid metabolism (map01210)
  Biosynthesis of amino acids (map01230)

Functional classification
  KEGG Orthology (KO) > Brite Hierarchies > Protein families: metabolism > Amino acid related enzymes
  Enzymes > 2. Transferases > 2.6  Transferring nitrogenous groups > 2.6.1  Transaminases > 2.6.1.2  alanine transaminase
  Enzymes > 2. Transferases > 2.6  Transferring nitrogenous groups > 2.6.1  Transaminases > 2.6.1.66  valine---pyruvate transaminase
  Amino acid related enzymes > Aminotransferase (transaminase) > Class I

Name of this ortholog: alanine-synthesizing transaminase
KEGG ortholog K14260
Symbol: alaA
EC: 2.6.1.66, 2.6.1.2

Genes in model organisms
  Escherichia coli K-12 MG1655: alaA
  Mycobacterium tuberculosis H37Rv: aspC
  Pseudomonas aeruginosa PAO1: PA2828

Cross-references
  COG: COG0436

References
  Kim SH et al. Genetics and regulation of the major enzymes of alanine synthesis in Escherichia coli. J Bacteriol 192:5304-11 (2010) doi:10.1128/JB.00738-10
